Organism: Acinetobacter baumannii (strain AB0057)

Member: Serine hydroxymethyltransferase, gene glyA (AB57_2665), UniProt B7I2R7, EC 2.1.2.1
  (6R)-5,10-methylene-5,6,7,8-tetrahydrofolate + glycine + H2O = (6S)-5,6,7,8-tetrahydrofolate + L-serine [RHEA:15481]
  Cofactors: pyridoxal 5'-phosphate
  Location: Cytoplasm
  Function: Catalyzes the reversible interconversion of serine and glycine with tetrahydrofolate (THF) serving as the one-carbon carrier. This reaction serves as the major source of one-carbon groups required for the biosynthesis of purines, thymidylate, methionine, and other important biomolecules. Also exhibits THF-independent aldolase activity toward beta-hydroxyamino acids, producing glycine and aldehydes, via a retro-aldol mechanism.
  Evidence for the pathway: by sequence model

Pathway: tetrahydrofolate interconversion (one-carbon metabolism) in Acinetobacter baumannii (strain AB0057).
